# JPT1
Organism: Homo sapiens
Identifier: Q9UK76
Protein name: Jupiter microtubule associated homolog 1

Regulation collected from pathway and interaction resources:
MYC (Myc proto-oncogene protein) activates JPT1 [SPIKE; PMID 17093053]
AR (Androgen receptor) induces transcription of JPT1 [ExTRI, NTNU.Curated; PMID 22155408]
Binding partners, no direction known: SFPQ [HPRD, SPIKE; PMID 16169070]

Intercellular roles and location: intracellular